Organism: Actinobacillus pleuropneumoniae serotype 5b (strain L20)

Member: 2-succinyl-5-enolpyruvyl-6-hydroxy-3-cyclohexene-1-carboxylate synthase, gene menD (APL_1750), UniProt A3N348, EC 2.2.1.9
  isochorismate + 2-oxoglutarate + H(+) = 5-enolpyruvoyl-6-hydroxy-2-succinyl-cyclohex-3-ene-1-carboxylate + CO2 [RHEA:25593]
  Cofactors: Mg(2+), Mn(2+), thiamine diphosphate
  Evidence for the pathway: by sequence model

Pathway: menaquinone biosynthesis (quinol/quinone metabolism) in Actinobacillus pleuropneumoniae serotype 5b (strain L20).
